Reaction: 2-demethylmenaquinone-8 (MNXM2178) + shikimate (MNXM602) = 2-demethylmenaquinol-8 (MNXM558) + 3-dehydroshikimate (MNXM611)
Mass and charge balanced.

The same reaction in each source database:
- ModelSEED: Shikimate + 2-Demethylmenaquinone 8 = 3-Dehydroshikimate + 2-Demethylmenaquinol 8

Names: SHIKIMATE-PQQ-RXN.c.metaexp.CPD-12115_DEMETHYLMENAQUINONE; SHIKIMATE-PQQ-RXN.e.metaexp.CPD-12115_DEMETHYLMENAQUINONE; quinate/shikimate dehydrogenase (quinone)
EC numbers: 1.1.5.8 (quinate/shikimate dehydrogenase (quinone))
Source identifiers: ModelSEED rxn37549, ModelSEED rxn37556
MetaNetX MNXR182392
